Hippo signaling pathway - fly
KEGG reference pathway map04391
Class: Environmental Information Processing > Signal transduction

Hippo signaling is an evolutionarily conserved signaling pathway that controls organ size during development from flies to humans. The core of the drosophila pathway is a kinase cascade consisting of four proteins including Hippo, Salvador, Warts and Mats. Upon activation by stimuli such as high cell density in cell culture, the Hippo pathway kinase cascade phosphorylates and inhibits the transcriptional co-activator Yorkie, thereby promoting cell apoptosis and restricting organ size overgrowth. When the Hippo pathway is inactivated, Yorkie translocates into the nucleus to bind to transcriptional factors to promote cell growth and proliferation.

[Interactions and regulation]
FJX1 inhibits DCHS1_2.
DCHS1_2 binds FAT4.
FAT4 indirectly inhibits DACHS.
FAT4 activates EX.
DACHS inhibits LATS1_2.
LATS1_2 inhibits YAP1 by phosphorylation.
EX binds NF2.
EX activates STK3.
NF2 binds WWC1.
NF2 activates SAV1.
WWC1 activates SAV1.
STK3 activates LATS1_2 and MOB1 by phosphorylation.
ED binds ED.
ED binds ACTB_G1.
ACTB_G1 indirectly inhibits LATS1_2.
CSNK1E activates FAT4 by phosphorylation.
LIX1L activates FAT4.
LLGL inhibits PRKCI.
PRKCI indirectly activates RASSF2_4.
RASSF2_4 inhibits STK3.
EGR activates WGN.
WGN indirectly activates JNK.
JNK indirectly inhibits LATS1_2.
RERE binds FAT4.
ZDHHC14_18 indirectly activates DACHS.
FJX1 activates FAT4.
TP63 activates STK3.
The complex of YAP1 + SMAD1 induces expression of BAN.
The complex of YAP1 + TEAD induces expression of DIA, BAN, CCNE, MYC, EX, WWC1, FJX1, CRB, DALLY, WNT1, UPD, VN and KRN.
CRB binds CRB.
CRB activates EX.
AJUBA inhibits SAV1 and LATS1_2.
LLGL indirectly inhibits YAP1.
The complex of HTH + TSHZ + YAP1 induces expression of BAN and MYC.

[Orthologs on the map]
dally (DALLY, K02306)
wingless-type MMTV integration site family, member 1 (WNT1, K03209): human WNT1
serine/threonine-protein phosphatase 2A regulatory subunit A (PPP2R1, K03456): human PPP2R1A, PPP2R1B; budding yeast TPD3
partitioning defective protein 3 (PARD3, K04237): human PARD3
serine/threonine-protein phosphatase 2A regulatory subunit B (PPP2R2, K04354): human PPP2R2A, PPP2R2B, PPP2R2C, PPP2R2D; budding yeast CDC55
Myc proto-oncogene protein (MYC, K04377): human MYC
serine/threonine-protein phosphatase 2A catalytic subunit (PPP2C, K04382) [EC 3.1.3.16]: human PPP2CA, PPP2CB; budding yeast PPH21, PPH22
serine/threonine kinase 3 (STK3, MST2, K04412): human STK3
mitogen-activated protein kinase 8/9/10 (c-Jun N-terminal kinase) (JNK, K04440) [EC 2.7.11.24]: human MAPK8, MAPK9, MAPK10
mothers against decapentaplegic homolog 1 (SMAD1, K04676): human SMAD1
arginine-glutamic acid dipeptide repeats protein (RERE, K05628): human RERE
actin beta/gamma 1 (ACTB_G1, K05692): human ACTB, ACTG1
atypical protein kinase C iota type (PRKCI, K06069) [EC 2.7.11.13]: human PRKCI, PRKCZ
MAGUK p55 subfamily member 5 (MPP5, PALS1, K06091): human PALS1
partitioning defective protein 6 (PARD6, K06093): human PARD6A, PARD6G, PARD6B
lethal(2) giant larvae protein (LLGL, K06094): human LLGL2, LLGL1
multiple PDZ domain protein (MPDZ, MUPP1, K06095): human MPDZ
G1/S-specific cyclin-E1 (CCNE, K06626): human CCNE1, CCNE2
14-3-3 protein epsilon (YWHAE, K06630): human YWHAE; budding yeast BMH2, BMH1
MOB kinase activator 1 (MOB1, Mats, K06685): human MOB1A, MOB1B; budding yeast MOB1
serine/threonine-protein kinase LATS1/2 (LATS1_2, Wts, K08791) [EC 2.7.11.1]: human LATS2, LATS1
casein kinase 1, epsilon (CSNK1E, K08960) [EC 2.7.11.1]: human TPTEP2-CSNK1E, CSNK1E
teashirt (TSHZ, K09236): human TSHZ1, TSHZ2, TSHZ3
transcriptional enhancer factor (TEAD, K09448): human TEAD1, TEAD4, TEAD3, TEAD2; budding yeast TEC1
Ras association domain-containing protein 2/4 (RASSF2_4, K09851): human RASSF4, RASSF2
tumor protein p63 (TP63, K10149): human TP63
disks large protein 1 (DLG1, K12076): human DLG1
protein scribble (SCRIB, K16175): human SCRIB
14-3-3 protein beta/theta/zeta (YWHAB_Q_Z, K16197): human YWHAQ, YWHAB, YWHAZ
protocadherin-16/23 (DCHS1_2, PCDH16_23, K16507): human DCHS2, DCHS1
protocadherin Fat 4 (FAT4, K16669): human FAT4
homeobox protein homothorax (HTH, K16672)
LIX1-like protein (LIX1L, K16673): human LIX1L
four-jointed box protein 1 (FJX1, K16674): human FJX1
palmitoyltransferase ZDHHC14/18 (ZDHHC14_18, K16675) [EC 2.3.1.225]: human ZDHHC14, ZDHHC18
lipoma-prefererred partner (LPP, K16676): human LPP
dachs (DACHS, K16677)
eiger (EGR, K16678)
wengen (WGN, K16679)
echinoid (ED, K16680)
protein crumbs (CRB, K16681): human CRB1, CRB2
LIM domain-containing protein (AJUBA, LIMD1, K16682): human WTIP, AJUBA, LIMD1
protein expanded (EX, K16683)
merlin (NF2, K16684): human NF2
protein KIBRA (WWC1, K16685): human WWC1
scaffold protein salvador (SAV1, Sav, K16686): human SAV1
transcriptional coactivator YAP1 (YAP1, Yki, K16687): human YAP1
diaphanous (DIA, K16688)
unpaired (UPD, K16689)
protein vein (VN, K16690)
keren (KRN, K16691)
bantam (BAN, K16736)
discs large protein 5 (DLG5, K24050): human DLG5

[Related pathways]
TGF-beta signaling pathway (map04350)
JAK-STAT signaling pathway (map04630)

[Cross-references]
GO: 0035329

[References]
Halder G and Johnson RL. Hippo signaling: growth control and beyond. Development 138:9-22 (2011) doi:10.1242/dev.045500
Zhao B et al. The Hippo-YAP pathway in organ size control and tumorigenesis: an updated version. Genes Dev 24:862-74 (2010) doi:10.1101/gad.1909210
Pan D. The hippo signaling pathway in development and cancer. Dev Cell 19:491-505 (2010) doi:10.1016/j.devcel.2010.09.011
Schroeder MC and Halder G. Regulation of the Hippo pathway by cell architecture and mechanical signals. Semin Cell Dev Biol 23:803-11 (2012) doi:10.1016/j.semcdb.2012.06.001
Zhao B et al. The Hippo pathway in organ size control, tissue regeneration and stem cell self-renewal. Nat Cell Biol 13:877-83 (2011) doi:10.1038/ncb2303
Yin M and Zhang L. Hippo signaling: a hub of growth control, tumor suppression and pluripotency maintenance. J Genet Genomics 38:471-81 (2011) doi:10.1016/j.jgg.2011.09.009
Chan SW et al. The Hippo pathway in biological control and cancer development. J Cell Physiol 226:928-39 (2011) doi:10.1002/jcp.22435
Hilman D and Gat U. The evolutionary history of YAP and the hippo/YAP pathway. Mol Biol Evol 28:2403-17 (2011) doi:10.1093/molbev/msr065
Zhao B et al. The Hippo-YAP pathway: new connections between regulation of organ size and cancer. Curr Opin Cell Biol 20:638-46 (2008) doi:10.1016/j.ceb.2008.10.001
Badouel C et al. Herding Hippos: regulating growth in flies and man. Curr Opin Cell Biol 21:837-43 (2009) doi:10.1016/j.ceb.2009.09.010
Zhang L et al. Hippo signaling pathway and organ size control. Fly (Austin) 3:68-73 (2009) doi:10.4161/fly.3.1.7788
Harvey K and Tapon N. The Salvador-Warts-Hippo pathway - an emerging tumour-suppressor network. Nat Rev Cancer 7:182-91 (2007) doi:10.1038/nrc2070
Kango-Singh M and Singh A. Regulation of organ size: insights from the Drosophila Hippo signaling pathway. Dev Dyn 238:1627-37 (2009) doi:10.1002/dvdy.21996
Sun G and Irvine KD. Regulation of Hippo signaling by Jun kinase signaling during compensatory cell proliferation and regeneration, and in neoplastic tumors. Dev Biol 350:139-51 (2011) doi:10.1016/j.ydbio.2010.11.036
Fausti F et al. Hippo and rassf1a Pathways: A Growing Affair. Mol Biol Int 2012:307628 (2012) doi:10.1155/2012/307628
Oh H and Irvine KD. Yorkie: the final destination of Hippo signaling. Trends Cell Biol 20:410-7 (2010) doi:10.1016/j.tcb.2010.04.005
Buttitta LA and Edgar BA. How size is controlled: from Hippos to Yorkies. Nat Cell Biol 9:1225-7 (2007) doi:10.1038/ncb1107-1225
Chen L et al. Structural and functional insights into the TEAD-YAP complex in the Hippo signaling pathway. Protein Cell 1:1073-83 (2010) doi:10.1007/s13238-010-0138-3
Oh H et al. Phosphorylation-independent repression of Yorkie in Fat-Hippo signaling. Dev Biol 335:188-97 (2009) doi:10.1016/j.ydbio.2009.08.026
Badouel C and McNeill H. Apical junctions and growth control in Drosophila. Biochim Biophys Acta 1788:755-60 (2009) doi:10.1016/j.bbamem.2008.08.026
PubMed ids linked to this entry: 17318211, 17975546, 18952051, 18955139, 19164949, 19517570, 19733165, 19846288, 20439427, 20452772, 20945341, 20951342, 21138973, 21145886, 21213102, 21415026, 21808241, 22035868, 22750148, 22830020
